iAM_Pv461: Reactions with no subsystem (part 2 of 2)
Organism: Plasmodium vivax Sal-1
301 reactions and 164 genes.

- H2O + 1-(9Z-octadecenoyl)-2,3-di-(9Z,12Z-octadecadienoyl)-sn-glycerol => Diacylglycerol(plasmodium,C18:1,C18:2) + H+ + Linoleic acid (all cis C18:2) n-6 in the cytosol. Triacylglycerol acyl hydrolase(18:1/18:2/18:2), encoded by PVX_099615 or PVX_085180 or PVX_091945.
- Lysophosphatidic acid(plasmodium,C18:1) + C20:4-CoA => CoA + Phosphatidic acid(plasmodium,C18:1,C20:4) in the cytosol. 1-acylglycerol-3-phosphateO-acyl transferase 1(C18:1,C20:4), encoded by PVX_118280.
- CTP + H+ + Phosphatidic acid(plasmodium,C18:1,C20:4) => CDP diacylglycerol(plasmodium,C18:1,C20:4) + Diphosphate in the cytosol. Phosphatidatecytidylyl transferase(C18:1,C20:4), encoded by PVX_085955.
- CDP diacylglycerol(plasmodium,C18:1,C20:4) + L-Serine => CMP + H+ + Phosphatidyl serine(plasmodium,C18:1,C20:4) in the cytosol. Phosphatidyl serine syntase(C18:1,C20:4), encoded by PVX_115300.
- Glycerol 3-phosphate + Linoleic coenzyme A => Lysophosphatidic acid(plasmodium,C18:2) + CoA in the cytosol. Glycerol-3-phosphateacyltransferase(C18:2), encoded by PVX_123330 or PVX_122730.
- Lysophosphatidic acid(plasmodium,C18:2) + Linoleic coenzyme A => CoA + Phosphatidic acid(plasmodium,C18:2,C18:2) in the cytosol. 1-acylglycerol-3-phosphateO-acyl transferase1(C18:2,C18:2), encoded by PVX_118280.
- H2O + Phosphatidic acid(plasmodium,C18:2,C18:2) => Diacylglycerol(plasmodium,C18:2,C18:2) + Phosphate in the cytosol. Phosphatidic acid phosphatase(C18:2,C18:2), encoded by PVX_119285 or PVX_088270.
- ATP + Diacylglycerol(plasmodium,C18:2,C18:2) => ADP + H+ + Phosphatidic acid(plasmodium,C18:2,C18:2) in the cytosol. Diacylglycerol Kinase(C18:2,C18:2), encoded by PVX_116900 or PVX_099990.
- CDPcholine + Diacylglycerol(plasmodium,C18:2,C18:2) => CMP + H+ + Phosphatidyl choline(plasmodium,C18:2,C18:2) in the cytosol. Choline phosphotransferase(C18:2,C18:2), encoded by PVX_114515.
- H2O + Phosphatidyl choline(plasmodium,C18:2,C18:2) => H+ + Linoleic acid (all cis C18:2) n-6 + Lysophosphatidyl choline(plasmodium,C18:2) in the cytosol. Phospholipase A2(C18:2,C18:2), encoded by PVX_003910 or PVX_114875 or PVX_002610.
- H2O + Phosphatidyl choline(plasmodium,C18:2,C18:2) => Choline phosphate + Diacylglycerol(plasmodium,C18:2,C18:2) + H+ in the cytosol. Phosphatidyl cholinephospho lipaseC(C18:2,C18:2), encoded by PVX_094895.
- CDPethanolamine + Diacylglycerol(plasmodium,C18:2,C18:2) => CMP + H+ + Phosphatidyl ethanolamine(plasmodium,C18:2,C18:2) in the cytosol. Ethanolamine phosphotransferase(C18:2,C18:2), encoded by PVX_114515.
- H2O + Phosphatidyl ethanolamine(plasmodium,C18:2,C18:2) => H+ + Linoleic acid (all cis C18:2) n-6 + Lysophosphatidyl ethanolamine(plasmodium,C18:2) in the cytosol. Phospholipase A2(C18:2,C18:2), encoded by PVX_003910 or PVX_114875 or PVX_002610.
- H2O + Lysophosphatidyl ethanolamine(plasmodium,C18:2) => Sn-Glycero-3-phosphoethanolamine + H+ + Linoleic acid (all cis C18:2) n-6 in the cytosol. Lysophospholipase(lysophosphatidyl ethanolamine,C18:2), encoded by PVX_088010 or PVX_112700 or PVX_096960 or PVX_097560 or PVX_203290 or PVX_088015 or PVX_090280.
- H2O + Phosphatidyl ethanolamine(plasmodium,C18:2,C18:2) => Diacylglycerol(plasmodium,C18:2,C18:2) + Ethanolamine phosphate + H+ in the cytosol. Phosphatidyl ethanolamine phospholipaseC(C18:2,C18:2), encoded by PVX_094895.
- 4 Dolichylphosphate(11subunits)D-mannose + Glucosaminyl-acylphosphatidyl inositol(plasmodium,C18:0,C18:1,inositol-C16:0) => 4 Dolichol(11subunits)phosphate + 4 H+ + Tetramannosyl-glucosaminyl-acylphosphatidyl inositol(plasmodium,C18:0,C18:1,C16:0) in the endoplasmic reticulum. GlcN-acylPImannosyltransferase(dol11manp),endoplasmicreticulum(lumpedreaction), encoded by PVX_082980.
- Tetramannosyl-glucosaminyl-acylphosphatidyl inositol(plasmodium,C18:0,C18:1,C16:0) + Phosphatidyl ethanolamine(plasmodium,C16:0,C16:0) => Diacylglycerol(plasmodium,C16:0,C16:0) + Mannosyl,phosphoethanolaminyl,trimannosyl-glucosaminyl-acylphosphatidyl inositol(plasmodium,C18:0,C18:1,C16:0) in the endoplasmic reticulum. H4phosphoethanolaminyltransferase,endoplasmicreticulum, no gene assigned.
- Tetramannosyl-glucosaminyl-acylphosphatidyl inositol(plasmodium,C18:0,C18:1,C16:0) + Phosphatidyl ethanolamine(plasmodium,C16:0,C18:1) => Diacylglycerol(plasmodium,C16:0,C18:1) + Mannosyl,phosphoethanolaminyl,trimannosyl-glucosaminyl-acylphosphatidyl inositol(plasmodium,C18:0,C18:1,C16:0) in the endoplasmic reticulum. H4phosphoethanolaminyltransferase,endoplasmicreticulum, no gene assigned.
- Tetramannosyl-glucosaminyl-acylphosphatidyl inositol(plasmodium,C18:0,C18:1,C16:0) + Phosphatidyl ethanolamine(plasmodium,C16:0,C18:2) => Diacylglycerol(plasmodium,C16:0,C18:2) + Mannosyl,phosphoethanolaminyl,trimannosyl-glucosaminyl-acylphosphatidyl inositol(plasmodium,C18:0,C18:1,C16:0) in the endoplasmic reticulum. H4phosphoethanolaminyltransferase,endoplasmicreticulum, no gene assigned.
- Tetramannosyl-glucosaminyl-acylphosphatidyl inositol(plasmodium,C18:0,C18:1,C16:0) + Phosphatidyl ethanolamine(plasmodium,C18:1,C18:1) => Diacylglycerol(plasmodium,C18:1,C18:1) + Mannosyl,phosphoethanolaminyl,trimannosyl-glucosaminyl-acylphosphatidyl inositol(plasmodium,C18:0,C18:1,C16:0) in the endoplasmic reticulum. H4phosphoethanolaminyltransferase,endoplasmicreticulum, no gene assigned.
- Tetramannosyl-glucosaminyl-acylphosphatidyl inositol(plasmodium,C18:0,C18:1,C16:0) + Phosphatidyl ethanolamine(plasmodium,C18:1,C18:2) => Diacylglycerol(plasmodium,C18:1,C18:2) + Mannosyl,phosphoethanolaminyl,trimannosyl-glucosaminyl-acylphosphatidyl inositol(plasmodium,C18:0,C18:1,C16:0) in the endoplasmic reticulum. H4phosphoethanolaminyltransferase,endoplasmicreticulum, no gene assigned.
- Tetramannosyl-glucosaminyl-acylphosphatidyl inositol(plasmodium,C18:0,C18:1,C16:0) + Phosphatidyl ethanolamine(plasmodium,C18:2,C18:2) => Diacylglycerol(plasmodium,C18:2,C18:2) + Mannosyl,phosphoethanolaminyl,trimannosyl-glucosaminyl-acylphosphatidyl inositol(plasmodium,C18:0,C18:1,C16:0) in the endoplasmic reticulum. H4phosphoethanolaminyltransferase,endoplasmicreticulum, no gene assigned.
- 4 Dolichylphosphate(12subunits)D-mannose + Glucosaminyl-acylphosphatidyl inositol(plasmodium,C18:0,C18:1,inositol-C16:0) => 4 Dolichol(12subunits)phosphate + 4 H+ + Tetramannosyl-glucosaminyl-acylphosphatidyl inositol(plasmodium,C18:0,C18:1,C16:0) in the endoplasmic reticulum. GlcN-acylPImannosyltransferase(dol12manp),endoplasmicreticulum(lumpedreaction), encoded by PVX_082980.
- L-Malate + Ubiquinone-8 <=> Oxaloacetate + Ubiquinol-8 in the mitochondria. Malate dehydrogenase(ubiquinone 8 as acceptor), encoded by PVX_113980.
- L-Malate + Menaquinone4 <=> Menaquinol4 + Oxaloacetate in the mitochondria. Malate dehydrogenase(menaquinone 4 as acceptor), encoded by PVX_113980.
- 2-C-methyl-D-erythritol 2,4-cyclodiphosphate + NADPH => 1-hydroxy-2-methyl-2-(E)-butenyl 4-diphosphate + H2O + NADP+ in the chloroplast. 2C-methyl-D-erythritol 2,4 cyclo diphosphate dehydratase(NADP),apicoplast, encoded by PVX_111575.
- Glyceraldehyde 3-phosphate => Methylglyoxal + Phosphate in the chloroplast. Methyglyoxylate synthase 2(from g3p,apicoplast), no gene assigned.
- Reduced glutathione + Methylglyoxal => (R)-S-Lactoylglutathione in the chloroplast. Lactoyl glutathione lyase(apicoplast), encoded by PVX_113400.
- H2O + (R)-S-Lactoylglutathione => Reduced glutathione + H+ + D-Lactate in the chloroplast. Hydroxyacylglutathionehydrolase(apicoplast), encoded by PVX_084315.
- Glutaredoxin (oxidized) + 2 Reduced glutathione => Glutaredoxin (reduced) + Oxidized glutathione in the chloroplast. Glutaredoxinreductase,apicoplast, no gene assigned.
- Antioxidant protein(oxidized) + Glutaredoxin (reduced) => Antioxidant protein(reduced) + Glutaredoxin (oxidized) in the chloroplast. AOPreduction(glutaredoxin,apicoplast), encoded by PVX_081760.
- Antioxidant protein(reduced) + Hydrogen peroxide => Antioxidant protein(oxidized) + 2 H2O in the chloroplast. Hydrogenperoxidereductase(AOP,apicoplast), encoded by PVX_081760.
- Antioxidant protein(oxidized) + Plasmoredoxin,reduced => Antioxidant protein(reduced) + Plasmoredoxin,oxidized in the chloroplast. AOPreduction(plasmoredoxin,apicoplast), encoded by PVX_081760.
- 2 Reduced glutathione + Hydrogen peroxide <=> Oxidized glutathione + 2 H2O in the chloroplast. Glutathioneperoxidase(apicoplast), encoded by PVX_084630 or PVX_081760.
- Oxidized glutathione + Plasmoredoxin,reduced => 2 Reduced glutathione + Plasmoredoxin,oxidized in the chloroplast. Plasmoredoxin reductase(Glutathione,apicoplast), no gene assigned.
- Dihydroxyacetone phosphate => Methylglyoxal + Phosphate in the chloroplast. Methylglyoxal synthase(apicoplast), no gene assigned.
- 5-Methylthioadenosine + H2O + H+ => 5-Methylthioinosine + Ammonium in the cytosol. Methyl thioadenosine deaminase, encoded by PVX_111245.
- 5-Methylthioinosine + Phosphate <=> 5-Methylthio-5-deoxy-D-ribose 1-phosphate + Hypoxanthine in the cytosol. Purine-nucleoside phosphorylase(5MTI), encoded by PVX_080575.
- H+ + Menaquinone4 + NADH => Menaquinol4 + NAD+ in the mitochondria. NADH dehydrogenase,mitochondrial, encoded by PVX_099180.
- 3 Fumarate + Protoporphyrinogen IX => Protoporphyrin + 3 Succinate in the mitochondria. Protoporphyrinogen oxidase(anaerobic),mitochondrial, encoded by PVX_111315.
- 3 NAD+ + Protoporphyrinogen IX => 3 H+ + 3 NADH + Protoporphyrin in the mitochondria. Protoporphyrinogen oxidase(anaerobic),mitochondrial, encoded by PVX_111315.
- 3 NADP+ + Protoporphyrinogen IX => 3 H+ + 3 NADPH + Protoporphyrin in the mitochondria. Protoporphyrinogen oxidase(anaerobic),mitochondrial, encoded by PVX_111315.
- Hydrogen peroxide + Reduced thioredoxin <=> 2 H2O + Oxidized thioredoxin in the mitochondria. Hydrogen peroxide reductase  thioredoxin   mitochondrial (EC 1.11.1.15, 1.11.1.16), encoded by PVX_083155 and (PVX_093630 or PVX_118545 or PVX_123435).
- Oxidized glutathione + Reduced thioredoxin <=> 2 Reduced glutathione + Oxidized thioredoxin in the mitochondria. Thioredoxin reductase(Glutathione), encoded by PVX_083155.
- 7 Isopentenyl diphosphate + Trans,trans,cis-Geranylgeranyl diphosphate => 7 Diphosphate + Undecaprenyl diphosphate in the cytosol. Undecaprenyl-diphosphate synthase, encoded by PVX_089040.
- H2O + P1,P4-Bis(5-uridyl)tetraphosphate => 2 H+ + UMP + UTP in the cytosol. Up4Uhydrolase,asymmetrically, encoded by PVX_080215.
- H2O + P1,P4-Bis(5-xanthosyl)tetraphosphate => 2 H+ + Xanthosine 5'-phosphate + XTP in the cytosol. Xp4Xhydrolase,asymmetrically, encoded by PVX_080215.
- 2 Phosphatidyl glycerol(plasmodium) => Cardiolipin(plasmodium) + Glycerol in the mitochondria. Cardiolipin Synthase,mitochondria, encoded by PVX_113625.
- Delta1-Piperideine-2-carboxylate + H+ + NADH => L-pipecolic acid; piperidine-2-carboxylic acid + NAD+ in the cytosol. Delta1-piperideine-2-carboxylate reductase,perixosomal, no gene assigned.
- Ferredoxin (reduced) 2[4Fe-4S] + NADP+ => Ferredoxin (oxidized) 2[4Fe-4S] + H+ + NADPH in the chloroplast. FRDNPRr NADP, encoded by PVX_114275.
- Ferredoxin (reduced) 2[4Fe-4S] + NAD+ => Ferredoxin (oxidized) 2[4Fe-4S] + H+ + NADH in the chloroplast. FRDNPRr NAD, encoded by PVX_114275.
- D-Glyceraldehyde + H+ + NADH <=> Glycerol + NAD+ in the chloroplast. Alcoholdehydrogenase(glycerol,apicoplast), encoded by PVX_115190.
- P1,P3-Bis(5-adenosyl)triphosphate + H2O => ADP + AMP + 2 H+ in the cytosol. Ap3AHydrolase, encoded by PVX_084695.
- 1,5-Diaminopentane + O2 => 5-Aminopentanoate + H+ + Ammonium in the cytosol. Cadaverineoxidase, no gene assigned.
- 8 Isopentenyl diphosphate + Trans,trans,cis-Geranylgeranyl diphosphate => Dodecaprenyldiphosphate + 8 Diphosphate in the cytosol. Dodecaprenyl-diphosphatesynthase, no gene assigned.
- 1,4-Dihydroxy-2-naphthoate + Geranylgeranyl diphosphate + H+ => 2-Demethylmenaquinone4 + CO2 + Diphosphate in the cytosol. DHNATT, no gene assigned.
- 2-Demethylmenaquinone4 + S-Adenosyl-L-methionine => S-Adenosyl-L-homocysteine + H+ + Menaquinone4 in the cytosol. S-adenosylmethione:2-demethylmenaquinonemethyltransferase, no gene assigned.
- (S)-Dihydroorotate + Menaquinone4 => Menaquinol4 + Orotate in the mitochondria. Dihydooroticaciddehydrogenase(menaquinone4), encoded by PVX_113330.
- (S)-Dihydroorotate + Ubiquinone-8 => Orotate + Ubiquinol-8 in the mitochondria. Dihydooroticaciddehydrogenase(quinone8), encoded by PVX_113330.
- ATP + DIMP C10H12N4O7P <=> ADP + DIDP; 2'-deoxyinosine-5'-diphosphate(3-) in the cytosol. Deoxyinosinekinase(dIMP:ATP), encoded by PVX_101455.
- Hemoglobin => 4 HemeBoxidized + Polypeptide in the lysosome. HBD1, encoded by PVX_091405 or PVX_091415 or PVX_086040 or PVX_119690.
- 8 HemeBoxidized => Hemozoin in the lysosome. HemozoinSynthase, encoded by PVX_118155.
- 568 H2O [lysosome] + Polypeptide [lysosome] => 72 L-Alanine [cytosol] + 12 L-Arginine [cytosol] + 20 L-Asparagine [cytosol] + 30 L-Aspartate [cytosol] + 6 L-Cysteine [cytosol] + 8 L-Glutamine [cytosol] + 24 L-Glutamate [cytosol] + 40 Glycine [cytosol] + 38 L-Histidine [cytosol] + 72 L-Leucine [cytosol] + 44 L-Lysine [cytosol] + 6 L-Methionine [cytosol] + 30 L-Phenylalanine [cytosol] + 28 L-Proline [cytosol] + 32 L-Serine [cytosol] + 32 L-Threonine [cytosol] + 6 L-Tryptophan [cytosol] + 12 L-Tyrosine [cytosol] + 62 L-Valine [cytosol]. HBD2, encoded by (PVX_086040 or PVX_119690) and (PVX_115000 or PVX_091405 or PVX_091415) and (PVX_091465 or PVX_101280) and (PVX_122425 or PVX_117760) and (PVX_118180 or PVX_087090 or PVX_079875 or PVX_097920 or PVX_094985 or PVX_093540 or PVX_084805 or PVX_117760 or PVX_080470 or PVX_097935 or PVX_092460 or PVX_089050).
- 2 L-Arginine + H+ + 3 NADPH + 3.5 O2 => 2 L-Citrulline + 3 H2O + 3 NADP+ + 2 Nitric oxide in the cytosol. NOS, no gene assigned.
- 2-Oxoglutarate + L-Asparagine <=> Alpha-ketosuccinamate + L-Glutamate in the cytosol. Asparagine transaminase, encoded by PVX_003655.
- 5-Methyltetrahydrofolate + 4 ATP + 4 L-Glutamate => Pentaglutamylfolate(5-methyl-THF) + 4 ADP + 4 H+ + 4 Phosphate in the cytosol. Folylpolyglutamatesynthetase(5mthf), encoded by PVX_116635.
- 2-keto-4-methylthiobutyrate + L-Histidine => Imidazolepyruvate + L-Methionine in the cytosol. 2-keto-4-methylthiobutyrate  transamination, encoded by PVX_003655.
- S-Adenosyl-L-methionine + L-Methionine => S-Adenosyl-L-homocysteine + S-Methyl-L-methionine in the cytosol. S-adenosyl-L-methionine-dependent methyl transferase, encoded by PVX_001880 or PVX_080135.
- H2O + L-Lysine + O2 => 6-Amino-2-oxohexanoate + Hydrogen peroxide + Ammonium in the cytosol. L-lysine oxidase,peroxisomal1.4.3.14, no gene assigned.
- 2-keto-4-methylthiobutyrate + L-Phenylalanine => L-Methionine + Phenylpyruvate in the cytosol. 2-keto-4-methylthiobutyrate transamination, encoded by PVX_003655.
- CDP diacylglycerol(plasmodium,C20:4,C20:4) + L-Serine => CMP + H+ + Phosphatidyl serine(plasmodium,C20:4,C20:4) in the cytosol. Phosphatidyl serine syntase(C20:4,C20:4), encoded by PVX_115300.
- H+ + Phosphatidyl serine(plasmodium,C20:4,C20:4) => CO2 + Phosphatidyl ethanolamine(plasmodium,C20:4,C20:4) in the cytosol. Phosphatidylserine decarboxylase(C20:4,C20:4), encoded by PVX_099840.
- H2O + Phosphatidyl ethanolamine(plasmodium,C20:4,C20:4) => Arachidonic acid + H+ + Lysophosphatidyl ethanolamine(plasmodium,C20:4) in the cytosol. Phospholipase A2(C20:4,C20:4), encoded by PVX_003910 or PVX_114875 or PVX_002610.
- H2O + Lysophosphatidyl ethanolamine(plasmodium,C20:4) => Arachidonic acid + Sn-Glycero-3-phosphoethanolamine + H+ in the cytosol. Lysophospholipase(lysophosphatidyl ethanolamine,C20:4), encoded by PVX_088010 or PVX_112700 or PVX_096960 or PVX_097560 or PVX_203290 or PVX_088015 or PVX_090280.
- 2-keto-4-methylthiobutyrate + L-Tryptophan => Indolepyruvate + L-Methionine in the cytosol. 2-keto-4-methylthiobutyrate transamination, encoded by PVX_003655.
- 4-Hydroxybenzoate + All-trans-Octaprenyl diphosphate => 3-Octaprenyl-4-hydroxybenzoate + Diphosphate in the mitochondria. Hydroxybenzoateoctaprenyltransferase,mitochondrial, encoded by PVX_113540.
- 3-Octaprenyl-4-hydroxybenzoate + H+ => 2-Octaprenylphenol + CO2 in the mitochondria. Octaprenyl-hydroxybenzoate decarboxylase(mitochondrial), no gene assigned.
- 2-Octaprenylphenol + H+ + NADH + O2 => 2-Octaprenyl-6-hydroxyphenol + H2O + NAD+ in the mitochondria. 2-Octaprenylphenol hydroxylase(NADH,mitochondrial), no gene assigned.
- 2-Octaprenyl-6-hydroxyphenol + S-Adenosyl-L-methionine => 2-Octaprenyl-6-methoxyphenol + S-Adenosyl-L-homocysteine + H+ in the mitochondria. 2-octaprenyl-6-hydroxyphenol methylase(mitochondrial), encoded by PVX_096130 or PVX_099255.
- 2-Octaprenyl-6-methoxyphenol + H+ + NADH + O2 => 2-Octaprenyl-6-methoxy-1,4-benzoquinol + H2O + NAD+ in the mitochondria. 2-octaprenyl-6-methoxyphenol hydroxylase(NADH,mitochondrial), encoded by PVX_123005.
- 2-Octaprenyl-6-methoxy-1,4-benzoquinol + S-Adenosyl-L-methionine => 2-Octaprenyl-3-methyl-6-methoxy- 1,4-benzoquinol + S-Adenosyl-L-homocysteine + H+ in the mitochondria. 2-Octaprenyl-6-methoxy-benzoquinol methylase,mitochondrial, encoded by PVX_003675 or PVX_000890 or PVX_000780 or PVX_117705.
- 2-Octaprenyl-3-methyl-6-methoxy- 1,4-benzoquinol + H+ + NADH + O2 => 2-Octaprenyl-3-methyl-5-hydroxy-6-methoxy-1,4-benzoquinol + H2O + NAD+ in the mitochondria. 2-Octaprenyl-3-methyl-6-methoxy-1,4-benzoquinol hydroxylase(NADH,mitochondrial), no gene assigned.
- 2-Octaprenyl-3-methyl-5-hydroxy-6-methoxy-1,4-benzoquinol + S-Adenosyl-L-methionine => S-Adenosyl-L-homocysteine + H+ + Ubiquinol-8 in the mitochondria. 3-Dimethylubiquinonol3-methyltransferase(mitochondrial), encoded by PVX_096130 or PVX_099255.
- 2-Octaprenyl-3-methyl-6-methoxy- 1,4-benzoquinol + H+ + NADPH + O2 => 2-Octaprenyl-3-methyl-5-hydroxy-6-methoxy-1,4-benzoquinol + H2O + NADP+ in the mitochondria. 2-Octaprenyl-3-methyl-6-methoxy-1,4-benzoquinol hydroxylase(NADPH,mitochondrial), no gene assigned.
- 2-Octaprenyl-6-methoxyphenol + H+ + NADPH + O2 => 2-Octaprenyl-6-methoxy-1,4-benzoquinol + H2O + NADP+ in the mitochondria. 2-octaprenyl-6-methoxyphenol hydroxylase(NADPH,mitochondrial), encoded by PVX_123005.
- 2-Octaprenylphenol + H+ + NADPH + O2 => 2-Octaprenyl-6-hydroxyphenol + H2O + NADP+ in the mitochondria. 2-Octaprenylphenol hydroxylase(NADPH,mitochondrial), no gene assigned.
- Heme O + NADPH + O2 => H2O + Heme A + NADP+ in the mitochondria. HemeOmonooxygenase(NADP),mitochondrial, encoded by PVX_084785.
- ATP + Lipoate => Lipoyl-AMP + Diphosphate in the mitochondria. Lipoate-ATP adenylate transferase(mitochondrial), encoded by PVX_099590 or PVX_122550.
- Lipoyl-AMP => AMP + Lipoate (protein bound) in the mitochondria. Lipoyl-adenylate protein ligase(mitochondrial), encoded by PVX_099590 or PVX_122550.
- H+ + Octanoyl-ACP (n-C8:0ACP) => Acyl carrier protein + Octanoate (protein bound) in the chloroplast. Lipoyl(octanoyl)transferase(apicoplast), encoded by PVX_089180.
- [4Fe-4S] iron-sulfur cluster + 2 S-Adenosyl-L-methionine + H+ + NAD+ + Octanoate (protein bound) => [2Fe-2S] iron-sulfur cluster + 2 5'-Deoxyadenosine + 2 Fe2+ + Lipoate (protein bound) + 2 L-Methionine + NADH in the chloroplast. Lipoate synthase(apicoplast), encoded by PVX_083125.
- S-Adenosyl-L-methionine + N-Methyltyramine => S-Adenosyl-L-homocysteine + H+ + Hordenine in the chloroplast. N-Methyl tyramine methyl transferase(apicoplast), encoded by PVX_085660 or PVX_101390.
- H+ + NADPH + Nitrate => H2O + NADP+ + Nitrite in the mitochondria. Nitrate reductase(NADPH),mitochondrial, encoded by PVX_115335.
- 5 H+ + 3 NADH + Nitrite => 2 H2O + 3 NAD+ + Ammonium in the mitochondria. Nitrite Reductase(NADH),mitochondrial, encoded by PVX_096305 or PVX_092585.
- H2O + Adenosinetetraphosphate => ATP + H+ + Phosphate in the cytosol. Adenosine tetraphosphate hydrolase, encoded by PVX_086330 or PVX_084695.
- CoA + NAD+ + Pyruvate => Acetyl-CoA + CO2 + NADH in the chloroplast. Pyruvate dehydrogenase(apicoplast), encoded by PVX_001900 and PVX_089610 and PVX_091840 and PVX_118170.
- H2O + Phosphoenolpyruvate => Phosphate + Pyruvate in the cytosol. Phosphoenol pyruvate phosphatase (EC 3.1.3.60), encoded by PVX_089635.
- 3 S-Adenosyl-L-methionine + Ethanolamine phosphate => 3 S-Adenosyl-L-homocysteine + Choline phosphate + 3 H+ in the golgi apparatus. Phosphoethanolamine methyl transferase(golgi), encoded by PVX_083045.
- 2-Amino-4-hydroxy-6-(erythro-1,2,3-trihydroxypropyl)dihydropteridine triphosphate + H2O => 6-hydroxymethyl dihydropterin + Glycolaldehyde + Inorganic triphosphate in the cytosol. 6-pyruvoyl tetrahydro pterin synthase(6hmhpt forming), encoded by PVX_114505.
- 2-Amino-4-hydroxy-6-(erythro-1,2,3-trihydroxypropyl)dihydropteridine triphosphate + H2O => 2 Amino 4 hydroxy 6 hydroxymethyl 7 8 dihydropteridine + Glycolaldehyde + Inorganic triphosphate in the cytosol. 6-pyruvoyl tetrahydro pterin synthase(2ahhmp forming), encoded by PVX_114505.
- 2 H+ + 2 Superoxide anion => Hydrogen peroxide + O2 in the lysosome. Superoxide dismutase,lysosome, no gene assigned.
- FADH2 + Ubiquinone-8 <=> FAD + Ubiquinol-8 in the mitochondria. Succinate dehydrogenase(ubiquinone-8),mitochondrial, encoded by PVX_111005 and PVX_123345 and PVX_113690.
- 2 ATP + Bicarbonate + Ammonium => 2 ADP + Carbamoyl phosphate + 2 H+ + Phosphate in the cytosol. Carbamoyl-phosphatesynthase(ammonia), encoded by PVX_122240.
- Protein disulfide isomerase II (oxidized) + 2 Reduced glutathione => Protein disulfide isomerase II (reduced) + Oxidized glutathione in the endoplasmic reticulum. Protein disulfide-isomerase, encoded by PVX_088960 or PVX_092315 or PVX_083515 or PVX_116850 or PVX_099385 or PVX_091990 or PVX_091815.
- Periplasmic disulfide isomerase/thiol-disulphide oxidase (oxidized) + 2 Reduced glutathione => Periplasmic disulfide isomerase/thiol-disulphide oxidase (reduced) + Oxidized glutathione in the endoplasmic reticulum. Protein disulfide-isomerase, encoded by PVX_088960 or PVX_092315 or PVX_083515 or PVX_116850 or PVX_099385 or PVX_091990 or PVX_091815.
- ATP + 1D myo Inositol 1 4 5 6 tetrakisphosphate => ADP + H+ + 1D myo Inositol 1 3 4 5 6 pentakisphosphate in the cytosol. Inositol-polyphosphate multikinase, encoded by PVX_122630 or PVX_094595 or PVX_080505.
- 1.5 O2 + Protoporphyrinogen IX => 3 H2O + Protoporphyrin in the mitochondria. Protoporphyrinogen oxidase, encoded by PVX_111315.
- Palmitoyl-CoA (n-C16:0CoA) + Sphinganine => CoA + N-(hexadecanoyl)-sphinganine(dihydroceramide) + H+ in the cytosol. Sphingosine N-acyltransferase, encoded by PVX_097970 or PVX_086250.
- N-(hexadecanoyl)-sphinganine(dihydroceramide) + NADP+ => N-(hexadecanoyl)-sphing-4-enine + H+ + NADPH in the cytosol. Dihydroceramide desaturase(plasmodiumfalciparum), no gene assigned.
- N-(hexadecanoyl)-sphing-4-enine + UDPglucose => N-(hexadecanoyl)-1- -glucosyl-sphing-4-enine + H+ + UDP in the cytosol. UGCG 18 1 16 0, encoded by PVX_092685.
- Sphinganine + Stearoyl-CoA (n-C18:0CoA) => CoA + N-(octadecanoyl)-sphinganine + H+ in the cytosol. Sphingosine N-acyltransferase, encoded by PVX_097970 or PVX_086250.
- N-(octadecanoyl)-sphinganine + NADP+ => N-(octadecanoyl)-sphing-4-enine + H+ + NADPH in the cytosol. Dihydroceramide desaturase(plasmodiumfalciparum), no gene assigned.
- N-(octadecanoyl)-sphing-4-enine + UDPglucose => N-(-9Z-octadecanoyl)-1- -glucosyl-sphing-4-enine + H+ + UDP in the cytosol. Ceramide glucosyl transferase, encoded by PVX_092685.
- N-(octadecanoyl)-sphing-4-enine + UDPglucose => N-(octadecanoyl)-1- -glucosyl-sphing-4-enine + H+ + UDP in the cytosol. UGCG 18 1 18 0 9z, encoded by PVX_092685.
- ATP + CoA + Lignoceric acid or tetracosanoicacid C24:0 => AMP + Lignocericyl coenzyme A + Diphosphate in the cytosol. Lignoceric acid activation, encoded by PVX_002785 or PVX_079990 or PVX_114100 or PVX_100890 or PVX_113465.
- Lignocericyl coenzyme A + Sphinganine => CoA + N-(tetracosanoyl)-sphinganine + H+ in the cytosol. Sphingosine N-acyltransferase, encoded by PVX_097970 or PVX_086250.
- N-(tetracosanoyl)-sphinganine + NADP+ => N-(tetracosanoyl)-sphing-4-enine + H+ + NADPH in the cytosol. Dihydroceramide desaturase(plasmodiumfalciparum), no gene assigned.
- N-(tetracosanoyl)-sphing-4-enine + UDPglucose => N-(tetracosanoyl)-1- -glucosyl-sphing-4-enine + H+ + UDP in the cytosol. UGCG 18 1 24 0, encoded by PVX_092685.
- C20:4-CoA + Glycerol 3-phosphate => Lysophosphatidic acid(plasmodium,C20:4) + CoA in the cytosol. Glycerol-3-phosphate acyl transferase(C20:4), encoded by PVX_123330 or PVX_122730.
- Lysophosphatidic acid(plasmodium,C20:4) + C20:4-CoA => CoA + Phosphatidic acid(plasmodium,C20:4,C20:4) in the cytosol. 1-acylglycerol-3-phosphateO-acyltransferase 1(C20:4,C20:4), encoded by PVX_118280.
- CTP + H+ + Phosphatidic acid(plasmodium,C20:4,C20:4) => CDP diacylglycerol(plasmodium,C20:4,C20:4) + Diphosphate in the cytosol. Phosphatidatecytidylyl transferase(C20:4,C20:4), encoded by PVX_085955.
- H2O + Phosphatidic acid(plasmodium,C20:4,C20:4) => Diacylglycerol(plasmodium,C20:4,C20:4) + Phosphate in the cytosol. Phosphatidic acid phosphatase(C20:4,C20:4), encoded by PVX_119285 or PVX_088270.
- ATP + Diacylglycerol(plasmodium,C20:4,C20:4) => ADP + H+ + Phosphatidic acid(plasmodium,C20:4,C20:4) in the cytosol. Diacylglycerol Kinase(C20:4,C20:4), encoded by PVX_116900 or PVX_099990.
- CDPethanolamine + Diacylglycerol(plasmodium,C20:4,C20:4) => CMP + H+ + Phosphatidyl ethanolamine(plasmodium,C20:4,C20:4) in the cytosol. Ethanolamine phospho transferase(C20:4,C20:4), encoded by PVX_114515.
- Diacylglycerol(plasmodium,C18:0,C18:2) + H2O => H+ + 1-monoacyl glycerol(18:1) + Octadecenoate (n-C18:1) in the cytosol. 1,2-diacyl-sn-glycerolacyl hydrolase(18:1,18:1), encoded by PVX_099615 or PVX_085180 or PVX_091945.
- Cyclic adenosine diphosphate ribose(cADPR) + H2O => ADPribose in the cytosol. CADPR, no gene assigned.
- N-formyl-L-methioninate + H2O => Formate + L-Methionine in the cytosol. FORMYLMETHIONINE-DEFORMYLASE-RXN, encoded by PVX_098840.
- Acetoacetyl-ACP + H+ + NADPH <=> (3R)-3-Hydroxyacyl-[acyl-carrier protein] + NADP+ in the chloroplast. 3-oxoacyl-[acyl-carrier-protein]reductase(n-C4:0),apicoplast, encoded by PVX_099555.
- (3R)-3-Hydroxyacyl-[acyl-carrier protein] => But-2-enoyl-[acyl-carrier protein] + H2O in the chloroplast. 3-hydroxyacyl-[acyl-carrier-protein]dehydratase(n-C4:0),apicoplast, encoded by PVX_116720.
- 3-Phospho-D-glycerate + H2O => (R)-Glycerate + Phosphate in the cytosol. 3-phosphoglycerate phosphatase, encoded by PVX_089635.
- 4-Nitrophenyl phosphate + H2O => 4-Nitrophenol + Phosphate in the cytosol. 4-Nitrophenylphosphate phosphatase, encoded by PVX_122960.
- Apoprotein + CoA => Acyl carrier protein + H+ + Adenosine 3',5'-bisphosphate in the chloroplast. Acyl-carrier protein synthase(apicoplast), encoded by PVX_090105.
- N-(hexadecanoyl)-sphing-4-enine + Phosphatidyl choline(plasmodium,C16:0,C16:0) => Diacylglycerol(plasmodium,C16:0,C16:0) + N-(hexadecanoyl)-sphing-4-enine-1-phosphocholine in the golgi apparatus. SMSg 18 1 16 0 pchol 16 0 16 0, encoded by PVX_114360 or PVX_114355.
- H2O + N-(hexadecanoyl)-sphing-4-enine-1-phosphocholine => Choline phosphate + N-(hexadecanoyl)-sphing-4-enine + H+ in the golgi apparatus. SMPD3pfg 18 1 16 0, encoded by PVX_100880.
- N-(hexadecanoyl)-sphing-4-enine + Phosphatidyl choline(plasmodium,C16:0,C18:1) => Diacylglycerol(plasmodium,C16:0,C18:1) + N-(hexadecanoyl)-sphing-4-enine-1-phosphocholine in the golgi apparatus. SMSg 18 1 16 0 pchol 16 0 18 1, encoded by PVX_114360 or PVX_114355.
- N-(hexadecanoyl)-sphing-4-enine + Phosphatidyl choline(plasmodium,C16:0,C18:0) => Diacylglycerol(plasmodium,C16:0,C18:0) + N-(hexadecanoyl)-sphing-4-enine-1-phosphocholine in the golgi apparatus. SMSg 18 1 16 0 pchol 16 0 18 0, encoded by PVX_114360 or PVX_114355.
- N-(hexadecanoyl)-sphing-4-enine + Phosphatidyl choline(plasmodium,C18:1,C18:1) => Diacylglycerol(plasmodium,C18:1,C18:1) + N-(hexadecanoyl)-sphing-4-enine-1-phosphocholine in the golgi apparatus. SMSg 18 1 16 0 pchol 18 1 18 1, encoded by PVX_114360 or PVX_114355.
- N-(hexadecanoyl)-sphing-4-enine + Phosphatidyl choline(plasmodium,C18:1,C18:2) => Diacylglycerol(plasmodium,C18:1,C18:2) + N-(hexadecanoyl)-sphing-4-enine-1-phosphocholine in the golgi apparatus. SMSg 18 1 16 0 pchol 18 1 18 2, encoded by PVX_114360 or PVX_114355.
- N-(hexadecanoyl)-sphing-4-enine + Phosphatidyl choline(plasmodium,C18:2,C18:2) => Diacylglycerol(plasmodium,C18:2,C18:2) + N-(hexadecanoyl)-sphing-4-enine-1-phosphocholine in the golgi apparatus. SMSg 18 1 16 0 pchol 18 2 18 2, encoded by PVX_114360 or PVX_114355.
- H2O + N-(octadecanoyl)-sphing-4-enine-1-phosphocholine => Choline phosphate + N-(octadecanoyl)-sphing-4-enine + H+ in the golgi apparatus. Sphingomyelin phosphodiesterase 3,neutral membrane(neutral sphingomyelinaseII), encoded by PVX_100880.
- N-(octadecanoyl)-sphing-4-enine + Phosphatidyl choline(plasmodium,C16:0,C16:0) => Diacylglycerol(plasmodium,C16:0,C16:0) + N-(octadecanoyl)-sphing-4-enine-1-phosphocholine in the golgi apparatus. Sphingomyelin synthase, encoded by PVX_114360 or PVX_114355.
- N-(octadecanoyl)-sphing-4-enine + Phosphatidyl choline(plasmodium,C16:0,C18:1) => Diacylglycerol(plasmodium,C16:0,C18:1) + N-(octadecanoyl)-sphing-4-enine-1-phosphocholine in the golgi apparatus. Sphingomyelin synthase, encoded by PVX_114360 or PVX_114355.
- N-(octadecanoyl)-sphing-4-enine + Phosphatidyl choline(plasmodium,C16:0,C18:0) => Diacylglycerol(plasmodium,C16:0,C18:0) + N-(octadecanoyl)-sphing-4-enine-1-phosphocholine in the golgi apparatus. Sphingomyelin synthase, encoded by PVX_114360 or PVX_114355.
- N-(octadecanoyl)-sphing-4-enine + Phosphatidyl choline(plasmodium,C18:1,C18:1) => Diacylglycerol(plasmodium,C18:1,C18:1) + N-(octadecanoyl)-sphing-4-enine-1-phosphocholine in the golgi apparatus. Sphingomyelin synthase, encoded by PVX_114360 or PVX_114355.
- N-(octadecanoyl)-sphing-4-enine + Phosphatidyl choline(plasmodium,C18:1,C18:2) => Diacylglycerol(plasmodium,C18:1,C18:2) + N-(octadecanoyl)-sphing-4-enine-1-phosphocholine in the golgi apparatus. Sphingomyelin synthase, encoded by PVX_114360 or PVX_114355.
- N-(octadecanoyl)-sphing-4-enine + Phosphatidyl choline(plasmodium,C18:2,C18:2) => Diacylglycerol(plasmodium,C18:2,C18:2) + N-(octadecanoyl)-sphing-4-enine-1-phosphocholine in the golgi apparatus. Sphingomyelin synthase, encoded by PVX_114360 or PVX_114355.
- H2O + N-(tetracosanoyl)-sphing-4-enine-1-phosphocholine => Choline phosphate + N-(tetracosanoyl)-sphing-4-enine + H+ in the golgi apparatus. Sphingomyelin phosphodiesterase 3,neutral membrane(neutral sphingomyelinaseII), encoded by PVX_100880.
- N-(tetracosanoyl)-sphing-4-enine + Phosphatidyl choline(plasmodium,C16:0,C16:0) => Diacylglycerol(plasmodium,C16:0,C16:0) + N-(tetracosanoyl)-sphing-4-enine-1-phosphocholine in the golgi apparatus. Sphingomyelin synthase, encoded by PVX_114360 or PVX_114355.
- N-(tetracosanoyl)-sphing-4-enine + Phosphatidyl choline(plasmodium,C16:0,C18:1) => Diacylglycerol(plasmodium,C16:0,C18:1) + N-(tetracosanoyl)-sphing-4-enine-1-phosphocholine in the golgi apparatus. Sphingomyelin synthase, encoded by PVX_114360 or PVX_114355.
- N-(tetracosanoyl)-sphing-4-enine + Phosphatidyl choline(plasmodium,C16:0,C18:0) => Diacylglycerol(plasmodium,C16:0,C18:0) + N-(tetracosanoyl)-sphing-4-enine-1-phosphocholine in the golgi apparatus. Sphingomyelin synthase, encoded by PVX_114360 or PVX_114355.
- N-(tetracosanoyl)-sphing-4-enine + Phosphatidyl choline(plasmodium,C18:1,C18:1) => Diacylglycerol(plasmodium,C18:1,C18:1) + N-(tetracosanoyl)-sphing-4-enine-1-phosphocholine in the golgi apparatus. Sphingomyelin synthase, encoded by PVX_114360 or PVX_114355.
- N-(tetracosanoyl)-sphing-4-enine + Phosphatidyl choline(plasmodium,C18:1,C18:2) => Diacylglycerol(plasmodium,C18:1,C18:2) + N-(tetracosanoyl)-sphing-4-enine-1-phosphocholine in the golgi apparatus. Sphingomyelin synthase, encoded by PVX_114360 or PVX_114355.
- N-(tetracosanoyl)-sphing-4-enine + Phosphatidyl choline(plasmodium,C18:2,C18:2) => Diacylglycerol(plasmodium,C18:2,C18:2) + N-(tetracosanoyl)-sphing-4-enine-1-phosphocholine in the golgi apparatus. Sphingomyelin synthase, encoded by PVX_114360 or PVX_114355.